MNXR161304: Phospholipid: diacylglycerol acyltransferase (16:1(9Z)/20:5(5Z,8Z,11Z,14Z,17Z)/16:1(9Z))

Reaction: 1,2-Diacyl-sn-glycerol(16:1(9Z)/20:5(5Z,8Z,11Z,14Z,17Z)) (MNXM1091529) + Phosphatidylethanolamine(20:5(5Z,8Z,11Z,14Z,17Z)/16:1(9Z)) (MNXM1093901) = 1-20:5(5Z,8Z,11Z,14Z,17Z)-2-lysophosphatidylethanolamine (MNXM1091657) + Triacylglycerol (16:1(9Z)/20:5(5Z,8Z,11Z,14Z,17Z)/16:1(9Z)) (MNXM1094203)
Not balanced or not checked.
Compounds:
- 1,2-Diacyl-sn-glycerol(16:1(9Z)/20:5(5Z,8Z,11Z,14Z,17Z)) (MNXM1091529; biggM:12dgr1619Z205n3)
- Phosphatidylethanolamine(20:5(5Z,8Z,11Z,14Z,17Z)/16:1(9Z)) (MNXM1093901; biggM:pe205n31619Z)
- 1-20:5(5Z,8Z,11Z,14Z,17Z)-2-lysophosphatidylethanolamine (MNXM1091657; biggM:1agpe205)
- Triacylglycerol (16:1(9Z)/20:5(5Z,8Z,11Z,14Z,17Z)/16:1(9Z)) (MNXM1094203; biggM:tag1619Z205n31619Z)

The same reaction in each source database:
- BiGG PLDAGAT_HDE_EPA_HDE_PE_14_c (Phospholipid: diacylglycerol acyltransferase (16:1(9Z)/20:5(5Z,8Z,11Z,14Z,17Z)/16:1(9Z))): 1-20:5(5Z,8Z,11Z,14Z,17Z)-2-lysophosphatidylethanolamine + Triacylglycerol (16:1(9Z)/20:5(5Z,8Z,11Z,14Z,17Z)/16:1(9Z)) = 1,2-Diacyl-sn-glycerol(16:1(9Z)/20:5(5Z,8Z,11Z,14Z,17Z)) + Phosphatidylethanolamine(20:5(5Z,8Z,11Z,14Z,17Z)/16:1(9Z))
